Ppcdc: innate immunity interactions
Curated in InnateDB. Organism: Mus musculus.

- Ppcdc interacts with Tal1 (physical association; Ppcdc dna). chromatin immunoprecipitation assay, hematopoietic progenitor cell, hematopoietic cell line, PMID 19346495